Left side:
- verruculide A: CHEBI:156413; formula C25H30O5, charge 0; SMILES C[C@@H]1Cc2c3c(cc(O)c2C(=O)O1)O[C@@]1(C)CC[C@H]2C(C)(C)C(=O)C=C[C@]2(C)[C@@H]1C3
- NADPH [NADPH(4−)]: CHEBI:57783; formula C21H26N7O17P3, charge -4; SMILES NC(=O)C1=CN([C@@H]2O[C@H](COP(=O)([O-])OP(=O)([O-])OC[C@H]3O[C@@H](n4cnc5c(N)ncnc54)[C@H](OP(=O)([O-])[O-])[C@@H]3O)[C@@H](O)[C@H]2O)C=CC1
- O2 [dioxygen]: CHEBI:15379; formula O2, charge 0; SMILES O=O
- H(+) [hydron]: CHEBI:15378; formula H, charge 1; SMILES [H+]
Right side:
- chrodrimanin E: CHEBI:156417; formula C25H30O6, charge 0; SMILES C[C@@H]1Cc2c3c(cc(O)c2C(=O)O1)O[C@@]1(C)[C@@H](O)C[C@H]2C(C)(C)C(=O)C=C[C@]2(C)[C@@H]1C3
- NADP(+) [NADP(3−)]: CHEBI:58349; formula C21H25N7O17P3, charge -3; SMILES NC(=O)c1ccc[n+]([C@@H]2O[C@H](COP(=O)([O-])OP(=O)([O-])OC[C@H]3O[C@@H](n4cnc5c(N)ncnc54)[C@H](OP(=O)([O-])[O-])[C@@H]3O)[C@@H](O)[C@H]2O)c1
- H2O [water]: CHEBI:15377; formula H2O, charge 0; SMILES O
Reaction SMILES (left to right): [H][C@@]12CC3=C4C[C@@H](C)OC(=O)C4=C(O)C=C3O[C@@]1(C)CC[C@@]1([H])C(C)(C)C(=O)C=C[C@]21C.NC(=O)C1=CN([C@@H]2O[C@H](COP(=O)([O-])OP(=O)([O-])OC[C@H]3O[C@@H](N4C=NC5=C4N=CN=C5N)[C@H](OP(=O)([O-])[O-])[C@@H]3O)[C@@H](O)[C@H]2O)C=CC1.O=O.[H+]>>[H][C@@]12CC3=C4C[C@@H](C)OC(=O)C4=C(O)C=C3O[C@@]1(C)[C@@H](O)C[C@@]1([H])C(C)(C)C(=O)C=C[C@]21C.NC(=O)C1=CC=C[N+]([C@@H]2O[C@H](COP(=O)([O-])OP(=O)([O-])OC[C@H]3O[C@@H](N4C=NC5=C4N=CN=C5N)[C@H](OP(=O)([O-])[O-])[C@@H]3O)[C@@H](O)[C@H]2O)=C1.[H]O[H]
Status: approved, chemically balanced.

Enzymes curated in Swiss-Prot (1 proteins, 1 organisms):
- Talaromyces verruculosus (Penicillium verruculosum): cdmJ, Cytochrome P450 monooxygenase cdmJ (A0A3G9GNK2; physiological direction left-to-right; experimental; PMID:30417647)

Literature: PMID:30417647

These participants make up RHEA:65332: verruculide A + NADPH + O2 + H(+) = chrodrimanin E + NADP(+) + H2O
